Enzyme: protostadienol synthase
EC 5.4.99.32
Class: Isomerases > Intramolecular transferases > Transferring other groups
Systematic name: (3S)-2,3-epoxy-2,3-dihydrosqualene mutase [cyclizing, (17Z)-protosta-17(20),24-dien-3beta-ol-forming]
Also called: PdsA; (S)-2,3-epoxysqualene mutase [cyclizing, (17Z)-protosta-17(20),24-dien-3beta-ol-forming]

Reaction
- (3S)-2,3-epoxy-2,3-dihydrosqualene = (17Z)-protosta-17(20),24-dien-3beta-ol

Reactions in KEGG
- (S)-2,3-Epoxysqualene <=> Protostadienol (R09689)

Substrates
- (3S)-2,3-epoxy-2,3-dihydrosqualene

Products
- (17Z)-protosta-17(20),24-dien-3beta-ol

Pathways
- Sesquiterpenoid and triterpenoid biosynthesis (map00909)

Comment
- (17Z)-Protosta-17(20),24-dien-3beta-ol is a precursor of the steroidal antibiotic helvolic acid.

Orthologs
- protostadienol synthase (PDSA, HELA, K15811)

History
- EC 5.4.99.32 created 2011

References
- Lodeiro S et al. Protostadienol biosynthesis and metabolism in the pathogenic fungus Aspergillus fumigatus. Org Lett 11:1241-4 (2009) PMID:19216560
